# beta-Funaltrexamine
Type: chemical
Organism: Homo sapiens
Identifier: CHEBI:81527

Targets:
1. beta-Funaltrexamine (chemical) down-regulates the activity of OPRD1 by chemical inhibition. PMID 9686407
2. beta-Funaltrexamine (chemical) down-regulates the activity of OPRK1 by chemical inhibition. PMID 9686407
3. beta-Funaltrexamine (chemical) down-regulates the activity of OPRM1 by chemical inhibition. PMID 9686407